Left side:
- 3,5-dimethylorsellinate: CHEBI:131856; formula C10H11O4, charge -1; SMILES Cc1c(C)c(C(=O)[O-])c(O)c(C)c1O
- reduced [NADPH--hemoprotein reductase]: GENERIC:11964; reactive part FMNH2 (CHEBI:57618)
- O2 [dioxygen]: CHEBI:15379; formula O2, charge 0; SMILES O=O
Right side:
- 4,6-dihydroxy-2-(hydroxymethyl)-3,5-dimethylbenzoate [4,6-dihydroxy-2-(hydroxymethyl)-3,5-dimethylbenzoate(1−)]: CHEBI:232429; formula C10H11O5, charge -1; SMILES Cc1c(O)c(C)c(CO)c(C(=O)[O-])c1O
- oxidized [NADPH--hemoprotein reductase]: GENERIC:11965; reactive part FMN (CHEBI:58210)
- H2O [water]: CHEBI:15377; formula H2O, charge 0; SMILES O
- H(+) [hydron]: CHEBI:15378; formula H, charge 1; SMILES [H+]
Reaction SMILES (left to right): CC1=C(C)C(C(=O)[O-])=C(O)C(C)=C1O.CC1=C(C)C=C2C(=C1)NC1=C(NC(=O)NC1=O)N2C[C@H](O)[C@H](O)[C@H](O)COP(=O)([O-])[O-].O=O>>CC1=C(O)C(C)=C(CO)C(C(=O)[O-])=C1O.CC1=C(C)C=C2C(=C1)/N=C1/C(=O)[N-]C(=O)N=C1N2C[C@H](O)[C@H](O)[C@H](O)COP(=O)([O-])[O-].[H]O[H].[H+]
Status: approved, chemically balanced.

Literature: PMID:25216349

These participants make up RHEA:82607: 3,5-dimethylorsellinate + reduced [NADPH--hemoprotein reductase] + O2 = 4,6-dihydroxy-2-(hydroxymethyl)-3,5-dimethylbenzoate + oxidized [NADPH--hemoprotein reductase] + H2O + H(+)
Cross-references: MetaCyc RXN-16073
